MNXR166901: reaction in the MetaNetX namespace

Reaction: 2 Fe(II)-[cytochrome b5] + N-hexacosanoyl-(4R)-hydroxysphinganine + O2 = 2 Fe(III)-[cytochrome b5] + N-(2-hydroxyhexacosanyl)-(4R)-hydroxysphinganine + H2O
Not balanced or not checked.
Compounds:
- Fe(II)-[cytochrome b5] (MNXM1090125; rheaG:10438)
- N-hexacosanoyl-(4R)-hydroxysphinganine (MNXM63797; chebi:52980), C44H89NO4, charge 0, SMILES CCCCCCCCCCCCCCCCCCCCCCCCCC(=O)N[C@@H](CO)[C@H](O)[C@H](O)CCCCCCCCCCCCCC
- O2 (MNXM735438; chebi:15379), O2, charge 0, SMILES O=O
- Fe(III)-[cytochrome b5] (MNXM1090126; rheaG:10439)
- N-(2-hydroxyhexacosanyl)-(4R)-hydroxysphinganine (MNXM63157; chebi:52374), C44H89NO5, charge 0, SMILES CCCCCCCCCCCCCCCCCCCCCCCCC(O)C(=O)N[C@@H](CO)[C@H](O)[C@H](O)CCCCCCCCCCCCCC
- H2O (WATER; mnx:WATER), H2O, charge 0, SMILES [H]O[H]

The same reaction in each source database:
- Rhea 33663: N-hexacosanoyl-(4R)-hydroxysphinganine + 2 Fe(II)-[cytochrome b5] + O2 + 2 H(+) = N-(2-hydroxyhexacosanyl)-(4R)-hydroxysphinganine + 2 Fe(III)-[cytochrome b5] + H2O
